MNXR132366: reaction in the MetaNetX namespace

Reaction: N-[(R)-3-Hydroxybutyryl]-L-glutamyl-L-leucyl-D-leucyl-L-valyl-6-aminohexanyl-L-leucyl-N-acetylcysteamine thioester (MNXM164932) + H2O (WATER) = N-[(R)-3-Hydroxybutyryl]-L-glutamyl-L-leucyl-D-leucyl-L-valyl-6-aminohexanyl-L-leucine (MNXM168417) + N-acetylcysteamine (MNXM63546)
Not balanced or not checked.
Compounds:
- N-[(R)-3-Hydroxybutyryl]-L-glutamyl-L-leucyl-D-leucyl-L-valyl-6-aminohexanyl-L-leucyl-N-acetylcysteamine thioester (MNXM164932; sabiorkM:29470)
- H2O (WATER; mnx:WATER), H2O, charge 0, SMILES [H]O[H]
- N-[(R)-3-Hydroxybutyryl]-L-glutamyl-L-leucyl-D-leucyl-L-valyl-6-aminohexanyl-L-leucine (MNXM168417; sabiorkM:29471)
- N-acetylcysteamine (MNXM63546; chebi:74410), C4H9NOS, charge 0, SMILES CC(=O)NCCS
EC numbers: 3.1.2

The same reaction in each source database:
- SABIO-RK 13822: H2O + N-[(R)-3-Hydroxybutyryl]-L-glutamyl-L-leucyl-D-leucyl-L-valyl-6-aminohexanyl-L-leucyl-N-acetylcysteamine thioester = N-Acetylcysteamine + N-[(R)-3-Hydroxybutyryl]-L-glutamyl-L-leucyl-D-leucyl-L-valyl-6-aminohexanyl-L-leucine
